Organism: Escherichia coli K-12
EC: 1.2.1.79
Copies in the complex: 4

Reactions catalysed
Succinic acid semialdehyde + Water + NADP => NADPH + 2 Hydrogen Ion + Succinic acid
Succinic acid semialdehyde + NAD + Water => Succinic acid + NADH + 2 Hydrogen Ion

Function
Catalyzes the NADP(+)-dependent oxidation of succinate semialdehyde to succinate. It appears to be important for nitrogen metabolism under N limitation conditions.

Enzyme or complex:  succinate-semialdehyde dehydrogenase (NADP+) (Succinate-semialdehyde dehydrogenase [NADP(+)] GabD, gabD, UniProt P25526)